Alginate
KEGG glycan G07287
Also called: Alginic acid; (ManA)4

[Properties]
Mass: 722.5
Composition: (ManA)4

[Comment]
Same as: C01768 D02324

[Cross-references]
CCSD
GlyTouCan: G90826KE
JCGGDB: JCGG-STR013094
